MIR4748 (Homo sapiens): relations recorded in Comparative Toxicogenomics Database

MIR4748 is affected by Lactic Acid [PMID 30851411]; sodium arsenite [PMID 29207610].